Organism: Homo sapiens
Source: UniProt family, family

Members (7):
DMC1, RAD51, RAD51B, RAD51C, RAD51D, XRCC2, XRCC3

Category: RecA